Set: MARCHIVE_1W_WT-P-WT+P_UP
Species: Arabidopsis thaliana
Database: PlantGSEA
Description: Up-regulated by WT-P vs WT+P in one week (Table S4 PubmedID:19710229)
Collection: Literature

Genes (405):
4CL2, 4CL5, AAC2, ABCB4, ABCC10, ABCG29, ABCG37, ACS6, ACS7, ADT4, AER, AGP2, AGP5, AHL1, AHP4, AIG2L, AIR3, ALA2, ANNAT1, AOX1D, APC2, AT1G03020, AT1G06640, AT1G07750, AT1G08310,
AT1G10410, AT1G13750, AT1G14130, AT1G17830, AT1G17860, AT1G19020, AT1G19200, AT1G22170, AT1G22410, AT1G23140, AT1G25370, AT1G26380, AT1G26390, AT1G26420, AT1G28600, AT1G30700, AT1G31550, AT1G50110, AT1G55210, AT1G57630, AT1G60730, AT1G64710, AT1G65500, AT1G65690, AT1G66480,
AT1G67600, AT1G67920, AT1G68600, AT1G68620, AT1G68650, AT1G70080, AT1G70900, AT1G72070, AT1G72890, AT1G72900, AT1G74010, AT1G74790, AT1G76520, AT1G78860, AT2G03020, AT2G05510, AT2G17280, AT2G17500, AT2G18690, AT2G19880, AT2G28710, AT2G30550, AT2G31945, AT2G32190, AT2G32210,
AT2G36885, AT2G36970, AT2G37890, AT2G38390, AT2G38870, AT2G39710, AT2G40710, AT2G41380, AT2G43535, AT2G43620, AT2G45220, AT3G03790, AT3G04000, AT3G04010, AT3G04640, AT3G09010, AT3G10320, AT3G13910, AT3G13950, AT3G16530, AT3G18250, AT3G19970, AT3G21710, AT3G21770, AT3G22160,
AT3G22600, AT3G22620, AT3G22850, AT3G25290, AT3G25870, AT3G43110, AT3G44510, AT3G46110, AT3G49160, AT3G51450, AT3G57700, AT3G57760, AT3G58550, AT3G59300, AT4G00500, AT4G01390, AT4G01700, AT4G01870, AT4G02940, AT4G12500, AT4G13180, AT4G15620, AT4G16260, AT4G17790, AT4G18950,
AT4G19880, AT4G20830, AT4G22470, AT4G22530, AT4G23000, AT4G24110, AT4G25900, AT4G26620, AT4G27652, AT4G30490, AT4G31240, AT4G33770, AT4G34180, AT4G34310, AT4G35750, AT4G36010, AT4G36430, AT4G37290, AT4G39670, AT5G01720, AT5G09570, AT5G10740, AT5G13200, AT5G17340, AT5G17380,
AT5G19430, AT5G19440, AT5G20400, AT5G20790, AT5G21105, AT5G22270, AT5G25930, AT5G26220, AT5G38900, AT5G39090, AT5G39730, AT5G40690, AT5G44380, AT5G46080, AT5G49280, AT5G50760, AT5G53420, AT5G54860, AT5G57610, AT5G60270, AT5G61510, AT5G62150, AT5G63130, AT5G63680, AT5G64120,
AT5G64230, AT5G64550, ATAF1, ATBFRUCT1, ATG8H, ATPMEPCRB, ATSDI1, AZI1, BAM5, BAP1, BGLU11, BGLU15, CAD5, CAT3, CAX7, CCR2, CDA1, CEN2, CHI, ChiC, CHX17, CIPK12, CNGC11, CRF8, CYP704A2,
CYP706A2, CYP71A12, CYP72A14, CYP72A8, CYP81D1, CYP81D11, DFL1, DHAR2, DIC3, DOX1, DR4, DTX1, DXPS1, EDA9, ENODL1, ERD2, ERF11, ERF2, ESL1, EXLB1, EXO70E2, EXT3, EXT4, FC1, FER1,
FER3, FER4, FHL, FMN/FHY, FMO GS-OX4, FUT4, G3Pp1, GAD, GATL2, GDPD5, GDPD6, GLP5, GLP9, GLX1, GolS2, GOX3, GPT2, GRX480, GSTF6, GSTU1, GSTU10, GSTU11, GSTU24, GSTU25, GSTU4,
GSTU7, GSTU8, GT72B1, GUS3, HAE, HCHIB, HHP5, HSF4, ILR1, JAZ5, KTI1, KUP10, KUP9, LCAT3, LCR68, LECRKA4.1, LOX1, LOX4, LSU1, LSU2, MAN1, MAP18, MAPKKK19, MCC1, MEE51,
MGD2, MGDC, MPK11, MUR4, MYB13, MYC4, NAC019, NAC032, NAC102, NAC6, NANA, NATA1, NDB2, NET2D, NF-YA2, NF-YA6, NF-YA7, NIP5;1, NPC5, NRAMP3, NRT1.7, NRT2.6, OCT1, OCT4, OCT5,
OMTF3, OPR2, OSM34, PAH1, PAP12, PAP14, PAP16, PAP17, PAP22, PAP24, PAP25, PAP5, PAP8, PBP1, PCR2, PDE337, PELPK1, PEPC1, PES1, PES2, PFA-DSP1, PFA-DSP4, PGDH, PGIP1, PHF1,
PHO1, PHO1;H1, PHT1;2, PHT1;4, PHT1;5, PHT3;2, PLAT1, PLDP2, PMAT1, PME61, PMT5, PPa4, PPa5, PPC1, PPCK1, PPCK2, PR1, PR4, PR5, PRX52, PRXCB, PS2, PTR3, RBOHD, RHL41,
RNS1, S6K2, SAL2, SAPX, SAT32, SBT3.5, SDR4, SERAT2;1, SERAT2;2, SGP1, sks9, SPL5, SPX1, SPX2, SPX3, SQD1, SQD2, SRG3, SS2, STP7, STZ, SUFE2, SULTR3;4, SUS4, SWEET13,
TGA3, TGA7, TI1, TRX5, TSBtype2, UCP5, UGE5, UGP1, UGP3, UGT73B2, UGT73C6, UGT75B1, UGT84A2, UGT84A3, UGT85A1, UGT87A2, UKL2, UMAMIT29, UPI, WAK1, WAKL10, WIH1, WR3, XPL1, XTH11,
XTH18, YLS2, YSL1, YSL8, ZIFL1
